A KEGG ortholog group

[Pathways]
  Ribosome (map03010)
  Coronavirus disease - COVID-19 (map05171)

[Diseases]
  Diamond-Blackfan anemia (H00237)

[Functional classification]
  KEGG Orthology (KO) > Brite Hierarchies > Protein families: genetic information processing > Ribosome
  Ribosome > Ribosomal proteins > Eukaryotes > Large subunit
  Ribosomal proteins [br01610.html] > Ribosomal proteins in prokaryotes and eukaryotes

The ortholog described above: large subunit ribosomal protein L11e
KEGG ortholog K02868
Symbol: RP-L11e, RPL11

[Genes in model organisms]
  Homo sapiens (human): RPL11
  Mus musculus (house mouse): Rpl11
  Drosophila melanogaster (fruit fly): RpL11
  Caenorhabditis elegans (nematode): rpl-11.2, rpl-11.1
  Saccharomyces cerevisiae (budding yeast): RPL11B, RPL11A
  Arabidopsis thaliana (thale cress): RPL16A, AT3G58700, RPL16B, AT5G45775
  Rattus norvegicus (rat): Rpl11
  Danio rerio (zebrafish): rpl11
  Schizosaccharomyces pombe (fission yeast): rpl1102, rpl1101
  Oryza sativa japonica (Japanese rice): 4327087, 4328826, OsJ_17505, 4341262

[Cross-references]
  COG: COG0094
  GO: 0022625

[References]
  Gazda HT et al. Ribosomal protein L5 and L11 mutations are associated with cleft palate and abnormal thumbs in Diamond-Blackfan anemia patients. Am J Hum Genet 83:769-80 (2008) doi:10.1016/j.ajhg.2008.11.004
